L-methionine biosynthesis via de novo pathway in Staphylococcus aureus (strain Mu3 / ATCC 700698)

Class: Amino-acid biosynthesis

Sub-pathway: L-methionine from L-homocysteine (MetE route)
Step 1 of 1: 5-methyltetrahydropteroyltriglutamate--homocysteine methyltransferase, gene metE (SAHV_0353), UniProt A7WY46, EC 2.1.1.14
  5-methyltetrahydropteroyltri-L-glutamate + L-homocysteine = tetrahydropteroyltri-L-glutamate + L-methionine [RHEA:21196]
  Cofactors: Zn(2+)
  Evidence for the pathway: by sequence model
